Organism: Pseudomonas fluorescens (strain Pf0-1)

Sub-pathway: protein N(6)-(lipoyl)lysine from octanoyl-[acyl-carrier-protein]
Step 1 of 2: Octanoyltransferase, gene lipB (Pfl01_4964), UniProt Q3K6A3, EC 2.3.1.181
  octanoyl-[ACP] + L-lysyl-[protein] = N(6)-octanoyl-L-lysyl-[protein] + holo-[ACP] + H(+) [RHEA:17665]
  Location: Cytoplasm
  Function: Catalyzes the transfer of endogenously produced octanoic acid from octanoyl-acyl-carrier-protein onto the lipoyl domains of lipoate-dependent enzymes. Lipoyl-ACP can also act as a substrate although octanoyl-ACP is likely to be the physiological substrate.
  Evidence for the pathway: by sequence model
Step 2 of 2: Lipoyl synthase, gene lipA (Pfl01_4963), UniProt Q3K6A4, EC 2.8.1.8
  [[Fe-S] cluster scaffold protein carrying a second [4Fe-4S](2+) cluster] + N(6)-octanoyl-L-lysyl-[protein] + 2 oxidized [2Fe-2S]-[ferredoxin] + 2 S-adenosyl-L-methionine + 4 H(+) = [[Fe-S] cluster scaffold protein] + N(6)-[(R)-dihydrolipoyl]-L-lysyl-[protein] + 4 Fe(3+) + 2 hydrogen sulfide + 2 5'-deoxyadenosine + 2 L-methionine + 2 reduced [2Fe-2S]-[ferredoxin] [RHEA:16585]
  Cofactors: [4Fe-4S] cluster
  Location: Cytoplasm
  Evidence for the pathway: by sequence model

Pathway: protein lipoylation via endogenous pathway (protein modification) in Pseudomonas fluorescens (strain Pf0-1).
